Organism: Homo sapiens

Regulation collected from pathway and interaction resources:
1. AR (Androgen receptor) activates (majority of sources) or inhibits [this gene product] [HINT, IntAct, Lit-BM-17, SPIKE, Wang; PMID 14638683, 17011549, 17707232, 19345326, 25241761, 1712248]
2. SERPINA5 (Plasma serine protease inhibitor) inhibits [this gene product] [HPRD, SPIKE, Wang; PMID 7509746, 8665956, 8732755, 16189514]
3. A2M (Alpha-2-macroglobulin) inhibits [this gene product] [BioGRID, HPRD, Lit-BM-17, Wang; PMID 1702714, 8583572, 25241761]
4. FOXP1 (Forkhead box protein P1) acts on [this gene product] [SPIKE; PMID 18640093]
5. KDM1A (Lysine-specific histone demethylase 1A) activates [this gene product] [SPIKE, Wang; PMID 17707232]
6. Signalling regulators without a cited paper, each inhibits [this gene product]: APPL1, CASP8, CCND1, CDKN2A, CEBPA, CMTM2, CMTM3, CTDSP1, CTDSP2, FLNA, FOXO1, HDAC1, HDAC7, HNRNPA1, HOXB13, KAT7, LATS2, MDM2, NR2C1, NR2C2, PA2G4, PATZ1, PIAS4, PTK2B, REL, RXRA, RXRB, RXRG, SRC, SRY, TCF4, TGIF1, UBA3, ZNF318 [Wang]
7. Signalling regulators without a cited paper, each activates [this gene product]: BRCA1, CARM1, CDK6, CTNNB1, EGR1, EHMT2, ESR2, FHL2, FKBP4, FOXA1, GHRH, GSN, HIP1, IL4, JUN, KAT5, KDM3A, KDM4C, KLK2, MAK, MED1, MYO6, NCOA1, NCOA2, NCOA4, NCOA6, NONO, NRIP1, PAWR, PELP1, PIAS1, PIAS3, POU2F1, PRDX1, PRKDC, RANBP9, RPS6KA3, RUNX2, SMARCA2, SMARCC1, SMARCE1, SPDEF, SVIL, TGFB1I1, TMF1, TRIM24, UBE3A, VAV3, XRCC5, XRCC6, ZMIZ2 [Wang]; INSR, NTRK1, NTRK2, NTRK3 [KEGG]
8. AR (Androgen receptor) activates (majority of sources) or inhibits [this gene product] [DoRothEA-A, DoRothEA-reviews, ExTRI, GOA, HTRI, HTRIdb, IntAct, KEGG, KEGG-MEDICUS, NTNU.Curated, RegNetwork, SIGNOR, TFactS, TRED, TRRUST, DoRothEA confidence A; PMID 10075669, 10547578, 10625666, 10898343, 11006269, 11034093, 11059779, 11238180, 11299734, 11377978, 11504717, 11532861, 11571582, 11867260, 11894840, 11994312, 12111703, 12114445, 12376473, 12376534, 12463425, 12539223, 12648523, 12651911, 12670590, 12782640, 12917209, 12958311, 14517289, 14715080, 14729601, 14767470, 15131260, 15368351, 15514031, 15543614, 15557561, 15640095, 15640443, 15833875, 15923603, 16081584, 16137620, 16140973, 16275987, 16342680, 16373397, 16425097, 16434977, 16452400, 16508948, 16724108, 16914734, 17011549, 17075604, 17094454, 17426252, 17433535, 17534890, 17566103, 17653089, 18092350, 18640093, 18758709, 18780293, 18829551, 19013180, 19274665, 19389135, 20069563, 20103546, 20181722, 20568894, 20709811, 21308712, 21541973, 21780100, 21885566, 21981678, 22155408, 22179832, 22245379, 22473899, 22597536, 22654108, 22695118, 23662037, 23667504, 23884959, 24307657, 7514587, 7686046, 8626436, 9044850, 9052414, 9211894, 9316650, 9719026, 24937452]
9. SP1 (Transcription factor Sp1) induces transcription of [this gene product] [DoRothEA-A, ExTRI, HTRI, HTRIdb, SIGNOR, TRRUST, DoRothEA confidence A; PMID 14726517, 15661808, 15708372, 23662037, 9154804]
10. NFKB1 complex induces transcription of [this gene product] [DoRothEA-A, ExTRI, SIGNOR, TFactS, TRRUST; PMID 11909978, 14715080, 15517885, 21541973]
11. NFKB1+NFKB2 complex induces transcription of [this gene product] [DoRothEA-A, ExTRI, SIGNOR, TFactS, TRRUST; PMID 11909978, 14715080, 15517885, 21541973]
12. NFKB1+REL complex induces transcription of [this gene product] [DoRothEA-A, ExTRI, SIGNOR, TFactS, TRRUST; PMID 11909978, 14715080, 15517885, 21541973]
13. NFKB1+RELA complex induces transcription of [this gene product] [DoRothEA-A, ExTRI, SIGNOR, TFactS, TRRUST; PMID 11909978, 14715080, 15517885, 21541973]
14. NFKB1+RELB complex induces transcription of [this gene product] [DoRothEA-A, ExTRI, SIGNOR, TFactS, TRRUST; PMID 11909978, 14715080, 15517885, 21541973]
15. NFKB2 complex induces transcription of [this gene product] [DoRothEA-A, ExTRI, SIGNOR, TFactS, TRRUST; PMID 11909978, 14715080, 15517885, 21541973]
16. NFKB2+REL complex induces transcription of [this gene product] [DoRothEA-A, ExTRI, SIGNOR, TFactS, TRRUST; PMID 11909978, 14715080, 15517885, 21541973]
17. NFKB2+RELA complex induces transcription of [this gene product] [DoRothEA-A, ExTRI, SIGNOR, TFactS, TRRUST; PMID 11909978, 14715080, 15517885, 21541973]
18. NFKB2+RELB complex induces transcription of [this gene product] [DoRothEA-A, ExTRI, SIGNOR, TFactS, TRRUST; PMID 11909978, 14715080, 15517885, 21541973]
19. NKX3-1 (Homeobox protein Nkx-3.1) represses transcription of [this gene product] [ExTRI, GOA, TRRUST, DoRothEA confidence D; PMID 16201967, 17483333, 18360715, 22155408]
20. REL complex induces transcription of [this gene product] [DoRothEA-A, ExTRI, SIGNOR, TFactS, TRRUST; PMID 11909978, 14715080, 15517885, 21541973]
21. RELA complex induces transcription of [this gene product] [DoRothEA-A, ExTRI, SIGNOR, TFactS, TRRUST; PMID 11909978, 14715080, 15517885, 21541973]
22. RELA+RELB complex induces transcription of [this gene product] [DoRothEA-A, ExTRI, SIGNOR, TFactS, TRRUST; PMID 11909978, 14715080, 15517885, 21541973]
23. RELB complex induces transcription of [this gene product] [DoRothEA-A, ExTRI, SIGNOR, TFactS, TRRUST; PMID 11909978, 14715080, 15517885, 21541973]
24. REL+RELA complex induces transcription of [this gene product] [DoRothEA-A, ExTRI, SIGNOR, TFactS, TRRUST; PMID 11909978, 14715080, 15517885, 21541973]
25. REL+RELB complex induces transcription of [this gene product] [DoRothEA-A, ExTRI, SIGNOR, TFactS, TRRUST; PMID 11909978, 14715080, 15517885, 21541973]
26. SPDEF (SAM pointed domain-containing Ets transcription factor) induces transcription of [this gene product] [ExTRI, TRRUST, DoRothEA confidence D; PMID 10625666, 16237704, 17483333]
27. TP53 (Cellular tumor antigen p53) represses transcription of [this gene product] [ExTRI, RegNetwork, TFactS, TRED, DoRothEA confidence A; PMID 11504717, 11791186, 15540784]
28. CEBPA (CCAAT/enhancer-binding protein alpha) represses transcription of [this gene product] [ExTRI, NTNU.Curated; PMID 16455820, 16774685]
29. HIF1A (Hypoxia-inducible factor 1-alpha) induces transcription of [this gene product] [ExTRI, TFactS, TFe, TRRUST, DoRothEA confidence A; PMID 17426252, 23884959]
30. KAT5 (Histone acetyltransferase KAT5) induces transcription of [this gene product] [ExTRI, NTNU.Curated; PMID 11994312, 12717424]
31. NFKB1 (Nuclear factor NF-kappa-B p105 subunit) activates (majority of sources) or inhibits [this gene product] [DoRothEA-A, RegNetwork, SIGNOR, TFactS, TRED, TRRUST, DoRothEA confidence A; PMID 11909978, 15517885]
32. RELA (Transcription factor p65) activates (majority of sources) or inhibits [this gene product] [TFactS, TRRUST, DoRothEA confidence A; PMID 11909978, 15517885]
33. AATF (Protein AATF) induces transcription of [this gene product] [SIGNOR, TRRUST; PMID 23146908]
34. BTG2 (Protein BTG2) represses transcription of [this gene product] [SIGNOR, TRRUST; PMID 21172304]
35. CREB1 (Cyclic AMP-responsive element-binding protein 1) induces transcription of [this gene product] [ExTRI, NTNU.Curated; PMID 15691881]
36. CTNNB1 (Catenin beta-1) induces transcription of [this gene product] [TFactS; PMID 12782598]
37. EGR1 (Early growth response protein 1) represses transcription of [this gene product] [TRRUST, DoRothEA confidence D; PMID 15517885]
38. EP300 (Histone acetyltransferase p300) induces transcription of [this gene product] [TRRUST; PMID 23884959]
39. ESRRA (Steroid hormone receptor ERR1) induces transcription of [this gene product] [ExTRI, NTNU.Curated; PMID 18697814]
40. FOSB+JUN complex represses transcription of [this gene product] [ExTRI, NTNU.Curated; PMID 9211894]
41. FOSB+JUNB complex represses transcription of [this gene product] [ExTRI, NTNU.Curated; PMID 9211894]
42. FOSB+JUND complex represses transcription of [this gene product] [ExTRI, NTNU.Curated; PMID 9211894]
43. FOSL1+JUN complex represses transcription of [this gene product] [ExTRI, NTNU.Curated; PMID 9211894]
44. FOSL1+JUNB complex represses transcription of [this gene product] [ExTRI, NTNU.Curated; PMID 9211894]
45. FOSL1+JUND complex represses transcription of [this gene product] [ExTRI, NTNU.Curated; PMID 9211894]
46. FOSL2+JUN complex represses transcription of [this gene product] [ExTRI, NTNU.Curated; PMID 9211894]
47. FOSL2+JUNB complex represses transcription of [this gene product] [ExTRI, NTNU.Curated; PMID 9211894]
48. FOSL2+JUND complex represses transcription of [this gene product] [ExTRI, NTNU.Curated; PMID 9211894]
49. FOS+JUN complex represses transcription of [this gene product] [ExTRI, NTNU.Curated; PMID 9211894]
50. FOS+JUNB complex represses transcription of [this gene product] [ExTRI, NTNU.Curated; PMID 9211894]
51. FOS+JUND complex represses transcription of [this gene product] [ExTRI, NTNU.Curated; PMID 9211894]
52. FOXP1 (Forkhead box protein P1) represses transcription of [this gene product] [ExTRI, SIGNOR, TFe, TRRUST, DoRothEA confidence A; PMID 18640093]
53. FUS (RNA-binding protein FUS) induces transcription of [this gene product] [TRRUST; PMID 21909421]
54. HDAC1 (Histone deacetylase 1) represses transcription of [this gene product] [SIGNOR; PMID 11994312]
55. JUN complex represses transcription of [this gene product] [ExTRI, NTNU.Curated; PMID 9211894]
56. JUN (Transcription factor Jun) represses transcription of [this gene product] [ExTRI, NTNU.Curated; PMID 9211894]
57. JUNB complex represses transcription of [this gene product] [ExTRI, NTNU.Curated; PMID 9211894]
58. JUNB+JUND complex represses transcription of [this gene product] [ExTRI, NTNU.Curated; PMID 9211894]
59. JUND complex represses transcription of [this gene product] [ExTRI, NTNU.Curated; PMID 9211894]
60. JUN+JUNB complex represses transcription of [this gene product] [ExTRI, NTNU.Curated; PMID 9211894]
61. JUN+JUND complex represses transcription of [this gene product] [ExTRI, NTNU.Curated; PMID 9211894]
62. NCOA4 (Nuclear receptor coactivator 4) induces transcription of [this gene product] [SIGNOR, TRRUST; PMID 18649734]
63. PA2G4 (Proliferation-associated protein 2G4) represses transcription of [this gene product] [SIGNOR, TRRUST, DoRothEA confidence D; PMID 16254079]
64. PGR (Progesterone receptor) induces transcription of [this gene product] [HOCOMOCO, RegNetwork, TRED, TRRUST, DoRothEA confidence A; PMID 9052414]
65. REL (Proto-oncogene c-Rel) induces transcription of [this gene product] [TRRUST, DoRothEA confidence D; PMID 17011549]
66. RREB1 (Ras-responsive element-binding protein 1) represses transcription of [this gene product] [DoRothEA-A, ExTRI, HTRI, HTRIdb, NTNU.Curated, SIGNOR, TRRUST, DoRothEA confidence A; PMID 17550981]
67. RUNX1 (Runt-related transcription factor 1) induces transcription of [this gene product] [DoRothEA-A, ExTRI, HTRI, HTRIdb, TRRUST, DoRothEA confidence A; PMID 16237704]
68. RUNX2 (Runt-related transcription factor 2) induces transcription of [this gene product] [ExTRI, NTNU.Curated, TRRUST, DoRothEA confidence D; PMID 16237704]
69. SIN3A (Paired amphipathic helix protein Sin3a) represses transcription of [this gene product] [SIGNOR, TRRUST; PMID 16254079]
70. SP3 (Transcription factor Sp3) induces transcription of [this gene product] [DoRothEA-A, ExTRI, HTRI, HTRIdb, RegNetwork, SIGNOR, TRED, TRRUST, DoRothEA confidence A; PMID 15708372]
71. SRCAP (Chromatin remodeling protein SRCAP) induces transcription of [this gene product] [SIGNOR, TRRUST, DoRothEA confidence D; PMID 20432434]
72. STAT3 (Signal transducer and activator of transcription 3) induces transcription of [this gene product] [ExTRI, NTNU.Curated; PMID 12111703]
73. TRPS1 (Zinc finger transcription factor Trps1) induces transcription of [this gene product] [ExTRI, TRRUST, DoRothEA confidence D; PMID 14680804]
74. WT1 (Wilms tumor protein) induces transcription of [this gene product] [ExTRI, TRRUST, DoRothEA confidence D; PMID 18631392]
75. YY1 (Transcriptional repressor protein YY1) induces transcription of [this gene product] [ExTRI, NTNU.Curated; PMID 19668226]
76. Transcription factors without a cited paper, each regulates transcription of [this gene product]: FOXA1 [PAZAR, TFe, DoRothEA confidence A]
77. Small molecules without a cited paper, each acts on [this gene product]: 13342, 148124, 2375, 259331, 2733526, 3397, 36462, 444795, 4493 [CancerDrugsDB]
78. Binding partners, no direction known: SERPINA3 [HPRD, SPIKE; PMID 10759471, 11317942, 9261179, 16189514]

Intercellular roles and location: extracellular, intracellular, receptor, secreted
NetPath pathways: Androgen receptor (AR)

Target: KLK3
Identifier: P07288
Protein name: Prostate-specific antigen